Organism: Nitrosopumilus maritimus (strain SCM1)

Member: Bifunctional protein FolD, gene folD (Nmar_1117), UniProt A9A4N5, EC 1.5.1.5, 3.5.4.9
  (6R)-5,10-methylene-5,6,7,8-tetrahydrofolate + NADP(+) = (6R)-5,10-methenyltetrahydrofolate + NADPH [RHEA:22812]
  (6R)-5,10-methenyltetrahydrofolate + H2O = (6R)-10-formyltetrahydrofolate + H(+) [RHEA:23700]
  Evidence for the pathway: by sequence model

Pathway: tetrahydrofolate interconversion (one-carbon metabolism) in Nitrosopumilus maritimus (strain SCM1).
